iDPM21RW: Model of Dolosigranulum pigrum 83VPs KB5 (BioModels MODEL2012220003): One carbon pool by folate - Dolosigranulum pigrum
Organism: Dolosigranulum pigrum
14 reactions and 12 genes.

- 7,8-Dihydrofolate + H+ + Nicotinamide adenine dinucleotide phosphate - reduced <-> Nicotinamide adenine dinucleotide phosphate + 5,6,7,8-Tetrahydrofolate in the cytosol. Dihydrofolate reductase (EC 1.5.1.3), encoded by WP_143333390.1.
- ATP + Formate + 5,6,7,8-Tetrahydrofolate -> 10-Formyltetrahydrofolate + ADP + Phosphate in the cytosol. Formate-tetrahydrofolate ligase (EC 6.3.4.3), encoded by WP_111949608.1 or WP_143332981.1.
- H2O + 5,10-Methenyltetrahydrofolate <-> 10-Formyltetrahydrofolate + H+ in the cytosol. Methenyltetrahydrofolate cyclohydrolase (EC 3.5.4.9), encoded by WP_111949608.1 or WP_111951207.1 or WP_143332981.1.
- 5,6,7,8-Tetrahydrofolate + S Aminomethyldihydrolipoylprotein -> 5,10-Methylenetetrahydrofolate + Ammonium + Dihydrolipolprotein in the cytosol. Glycine cleavage complex (EC 2.1.2.10), encoded by WP_143333372.1 or (WP_077862299.1 and WP_143333372.1).
- L-Serine + 5,6,7,8-Tetrahydrofolate <-> Glycine + H2O + 5,10-Methylenetetrahydrofolate in the cytosol. Glycine hydroxymethyltransferase, reversible (EC 2.1.2.1), encoded by WP_143333505.1.
- 5,10-Methylenetetrahydrofolate + Nicotinamide adenine dinucleotide phosphate <-> 5,10-Methenyltetrahydrofolate + Nicotinamide adenine dinucleotide phosphate - reduced in the cytosol. Methylenetetrahydrofolate dehydrogenase (NADP) (EC 1.5.1.5), encoded by WP_111949608.1.
- H2O + 5,10-Methenyltetrahydrofolate -> 5-Formyltetrahydrofolate + H+ in the cytosol. Tetrahydrofolate aminomethyltransferase (EC 2.1.2.10), encoded by WP_143333505.1.
- 5-Formyltetrahydrofolate + H+ -> H2O + 5,10-Methenyltetrahydrofolate in the cytosol. Aminomethyltransferase (EC 2.1.2.10), encoded by WP_111949610.1.
- 5,10-Methylenetetrahydrofolate + Nicotinamide adenine dinucleotide -> 5,10-Methenyltetrahydrofolate + Nicotinamide adenine dinucleotide - reduced in the cytosol. Methylenetetrahydrofolate dehydrogenase  NAD (EC 1.5.1.15), encoded by WP_111949608.1.
- 2 H+ + 5,10-Methylenetetrahydrofolate + Nicotinamide adenine dinucleotide - reduced -> 5-Methyltetrahydrofolate + Nicotinamide adenine dinucleotide in the cytosol. 5,10-methylenetetrahydrofolate reductase (NADH) (EC 1.5.1.20), encoded by WP_004634637.1.
- 5-Methyltetrahydrofolate + L-Homocysteine -> H+ + L-Methionine + 5,6,7,8-Tetrahydrofolate in the cytosol. Methionine synthase (EC 2.1.1.13), encoded by WP_143333157.1.
- 5-Methyltetrahydrofolate + L-Homocysteine -> L-Methionine + 5,6,7,8-Tetrahydrofolate in the cytosol. Methionine synthase (EC 2.1.1.13), encoded by WP_143333157.1.
- H+ + 5,10-Methylenetetrahydrofolate + Nicotinamide adenine dinucleotide - reduced -> 5-Methyltetrahydrofolate + Nicotinamide adenine dinucleotide in the cytosol. 5,10-methylenetetrahydrofolate reductase (NADH) (EC 1.5.1.20), encoded by WP_004634637.1.
- DUMP + 5,10-Methylenetetrahydrofolate -> 7,8-Dihydrofolate + DTMP in the cytosol. Thymidylate synthase (EC 2.1.1.45), encoded by WP_112787143.1 or WP_143333389.1.

Genes: WP_143333390.1, WP_111949610.1, WP_111949608.1, WP_143332981.1, WP_143333372.1, WP_077862299.1, WP_143333505.1, WP_143333157.1, WP_111951207.1, WP_004634637.1, WP_112787143.1, WP_143333389.1